N-acetyl-D-galactosamine (cpd27607) in ModelSEED biochemistry

formula C8H15NO6, charge 0, mass 221.0; SMILES CC(=O)N[C@H]1C(O)O[C@H](CO)[C@H](O)[C@@H]1O; InChIKey OVRNDRQMDRJTHS-KEWYIRBNSA-N

Synonyms: D-GalNAc; WURCS=2.0/1,1,0/[a2112h-1x_1-5_2*NCC/3=O]/1/

MetaCyc N-acetyl-D-galactosamine; ChEBI 28037

Formed in:
- H2O + beta-Acetylgalactosaminides <=> N-acetyl-D-galactosamine + RH (rxn17971, EC 3.2.1.53)
- H2O + 4-(4-deoxy-alpha-L-threo-hex-4-enopyranosyluronic acid)-2-acetamido-2-deoxy-D-galactose => 5-Dehydro-4-deoxy-D-glucuronate + N-acetyl-D-galactosamine (rxn41826)
- H2O + beta-Acetylgalactosaminides <=> Alcohol + N-acetyl-D-galactosamine (rxn42067, EC 3.2.1.53)
- H2O + 3-(4-deoxy-beta-D-gluc-4-enuronosyl)-2-O-sulfate-N-acetyl-D-galactosamine <=> N-acetyl-D-galactosamine + 5-dehydro-4-deoxy-2-O-sulfo-D-glucuronate (rxn47596)
- H2O + 4-Deoxy-beta-D-gluc-4-enuronosyl-(1,3)-N-acetyl-D-galactosamine => 5-Dehydro-4-deoxy-D-glucuronate + N-acetyl-D-galactosamine (rxn48322)
- H2O + N-Acetyl-alpha-D-galactosaminyl-(1,3)-[alpha-L-fucosyl-(1,2)]-D- galactoside <=> alpha-L-Fucosyl-(1->2)-D-galactosyl-R + N-acetyl-D-galactosamine (rxn48953)
- H2O + beta-D-GalNAc-(1->4)-alpha-L-IdoA-(1->3)-beta-D-GalNAc-4-sulfate-(1->4)-alpha-L-IdoA-(1->3)-D-GalNAc-4-sulfate => N-acetyl-D-galactosamine + alpha-L-IdoA-(1->3)-beta-D-GalNAc-4-sulfate-(1->4)-alpha-L-IdoA-(1->3)-D-GalNAc-4-sulfate (rxn55670)
- H2O + D-Gal-NAc--Glycoproteins <=> N-acetyl-D-galactosamine + Protein-L-serine-or-L-threonine (rxn59026)
Consumed in:
- ATP + N-acetyl-D-galactosamine <=> ADP + H+ + N-Acetyl-D-galactosamine 6-phosphate (rxn43039)
- ATP + N-acetyl-D-galactosamine <=> ADP + H+ + N-Acetyl-D-galactosamine 1-phosphate (rxn46837, EC 2.7.1.157)
- H2O + O2 + N-acetyl-D-galactosamine => H2O2 + H+ + N-acetyl-D-galactosaminate (rxn56726)
- O2 + N-acetyl-D-galactosamine => H2O2 + N-acetyl-D-galactosamino-1,5-lactone (rxn56727)